Reaction: Cholesterol ester (from FULLR2) (MNXM10930) + 1-(5Z,8Z,11Z,14Z-eicosatetraenoyl)-sn-glycero-3-phosphocholine (MNXM167078) = cholesterol (MNXM726122) + phosphatidylcholine(1+) (MNXM726687)
Not balanced or not checked.

The same reaction in each source database:
- BiGG: Cholesterol ester (from FULLR2) + 1-Arachidonoyl-Glycero-3-Phosphocholine = Chsterol c + Phosphatidylcholine (homo sapiens)

Names: Lecithin-Cholesterol Acyltransferase, Formation of 1-Arachidonoylglycerophosphocholine

Source identifiers: BiGG LCAT2e
MetaNetX MNXR159117
